EC 2.1.1.105: N-benzoyl-4-hydroxyanthranilate 4-O-methyltransferase (BRENDA)
Reaction: S-adenosyl-L-methionine + N-benzoyl-4-hydroxyanthranilate = S-adenosyl-L-homocysteine + N-benzoyl-4-methoxyanthranilate
Class: Transferases > Transferring one-carbon groups > Methyltransferases
Synonyms: benzoyl-CoA:anthranilate N-benzoyltransferase, N-benzoyl-4-hydroxyanthranilate 4-methyltransferase

Protein in Dianthus caryophyllus: enzyme activity is induced by treatment of the cells with elicitor [Reinhard 1989]
Substrates and products in Dianthus caryophyllus: S-adenosyl-L-methionine + N-benzoyl-4-hydroxyanthranilate -> S-adenosyl-L-homocysteine + N-benzoyl-4-methoxyanthranilate [Reinhard 1989]
Source tissue in Dianthus caryophyllus: cell culture [Reinhard 1989]

References:
[Reinhard 1989] Reinhard, K.; Matern, U. The biosynthesis of phytoalexins in Dianthus caryophyllus L. cell cultures: induction of benzoyl-CoA:anthranilate N-benzoyltransferase activity (1989), Arch. Biochem. Biophys., 275, 295-301.